Relations of Homo sapiens IST1 in Comparative Toxicogenomics Database, through Pathway Commons
Pathway Commons computed the links between genes from records about chemicals. Many just mean that two genes share a chemical or a treatment in the cited papers.

IST1 has its expression controlled by FGF2 [PMID 37664457]; INS [PMID 28628672]; NOG [PMID 27188386].
IST1 is affected by 2,2',4,4'-Tetrabromodiphenyl ether [PMID 31675489]; 2,4,6-tribromophenol [PMID 31675489]; 2,4-dibromophenyl 2,4,6-tribromophenyl ether [PMID 31675489]; 3,3',5,5'-tetrabromobisphenol A [PMID 31675489]; 3-isobutyl-1-methyl-7H-xanthine [PMID 28628672]; N(alpha)-methyl-L-tryptophan [PMID 31054353]; acrolein [PMID 32699268, 32845096]; all-trans-retinoic acid [PMID 33167477]; alpha-pinene [PMID 32699268]; bisphenol A [PMID 37567409]; bisphenol F [PMID 28628672]; decabromodiphenyl ether [PMID 31675489]; deoxynivalenol [PMID 31863870, 35307453]; dexamethasone [PMID 28628672]; dicrotophos [PMID 28302478]; dorsomorphin [PMID 27188386]; doxorubicin [PMID 29803840]; gallic acid [PMID 34408198]; indometacin [PMID 28628672]; ivermectin [PMID 32959892]; mercury dibromide [PMID 27188386]; methylmercury chloride [PMID 28001369]; methylparaben [PMID 31745603]; nickel atom [PMID 24768652, 25583101]; ozone [PMID 32699268, 32845096].
IST1 is affected by phenylmercury acetate [PMID 26272509, 27188386]; trichostatin A [PMID 26272509, 27188386]; valproic acid [PMID 23179753, 24383497, 25979313, 26272509, 27188386, 28001369]; volatile organic compound [PMID 32699268].